Relations of Homo sapiens ZNF750 in Comparative Toxicogenomics Database, through Pathway Commons
Gene-to-gene relations here were derived automatically, often by joining two papers through a shared chemical. They need not mean that one gene acts on the other.

ZNF750 has its expression controlled by NOG [PMID 27188386]; PIK3CA [PMID 20453058]; TGFB1 [PMID 30165855].
ZNF750 is affected by 17beta-estradiol [PMID 19619570, 30165855]; 2,3,7,8-tetrachlorodibenzodioxine [PMID 19619570, 21296121, 23152189, 32109520]; Aflatoxin B2 alpha [PMID 30157460]; Arsenic [PMID 32525701]; aflatoxin B1 [PMID 22100608]; arsenite(3-) [PMID 23974009]; belinostat [PMID 26272509]; benzo[e]pyrene [PMID 30157460]; coumestrol [PMID 19167446]; dorsomorphin [PMID 27188386]; mercury dibromide [PMID 26272509, 27188386]; methapyrilene [PMID 30157460]; p-chloromercuribenzoic acid [PMID 26272509, 27188386]; panobinostat [PMID 26272509, 27188386]; phenylmercury acetate [PMID 26272509, 27188386]; sodium arsenite [PMID 34032870]; trichostatin A [PMID 24935251, 26272509, 27188386]; valproic acid [PMID 23179753, 24383497, 24935251, 25979313, 26272509, 27188386 and 4 more]; vorinostat [PMID 26272509].